TOMM70 (Homo sapiens): relations recorded in Comparative Toxicogenomics Database
Gene-to-gene relations here were derived automatically, often by joining two papers through a shared chemical. They need not mean that one gene acts on the other.

TOMM70 has its expression controlled by FGF2 [PMID 37664457].
TOMM70 has its state changed by ADIPOQ [PMID 19081562, 27156127]; AKR1C3 [PMID 19010312, 20036328, 27156127]; BMP15 [PMID 22366471, 27156127]; BMP2 [PMID 23313114, 27156127]; CGA [PMID 19501113, 20378682, 22451503, 27156127]; CGB3 [PMID 8263139, 18191855, 19368227, 20130263, 22429990, 22461451 and 2 more]; CGB5 [PMID 8263139, 18191855, 19368227, 20130263, 22429990, 22461451 and 2 more]; CGB8 [PMID 8263139, 18191855, 19368227, 20130263, 22429990, 22461451 and 2 more]; COMT [PMID 15288375, 27156127]; CYP19A1 [PMID 9435150, 16024248, 16030167, 16054388, 16569475, 21259292 and 4 more]; CYP1A1 [PMID 27156127, 31374317]; CYP2C19 [PMID 9714305, 27156127]; ESR1 [PMID 16061840, 27156127]; ESRRA [PMID 20351196, 27156127]; FGF8 [PMID 27156127]; FGF9 [PMID 22798350, 27156127]; FSHB [PMID 8263139, 17028438, 18535249, 19081562, 19501113, 22067323 and 12 more]; GDF9 [PMID 22366471, 27156127]; HSD17B1 [PMID 16054388, 18855374, 27156127]; HSD17B12 [PMID 16166196, 17280614, 17641292, 27156127]; HSD17B2 [PMID 16054388, 27156127]; HSD17B4 [PMID 16054388, 27156127]; HSD17B7 [PMID 16054388, 27156127]; IGF1 [PMID 17656051, 19081562, 21239528, 21315524, 22798350, 23152920 and 2 more]; IGF2 [PMID 24055520, 27156127].
TOMM70 has its state changed by LHB [PMID 8263139, 19394185, 23433069, 27156127]; NAMPT [PMID 23315983, 27156127]; OGA; PRL [PMID 2943108, 12650681, 27156127]; SULT1E1 [PMID 27156127]; TGFB1 [PMID 18635743, 27156127]; TNF [PMID 16030167, 27156127].
TOMM70 is affected by 17beta-estradiol [PMID 27156127]; Bisphenol B [PMID 34186270]; CGP 52608 [PMID 28238834]; FR900359 [PMID 37730182]; N(alpha)-methyl-L-tryptophan [PMID 31054353]; Resveratrol [PMID 23557933]; Vincristine [PMID 23649840]; aflatoxin B1 [PMID 27153756]; all-trans-retinoic acid [PMID 16169686, 33167477]; atrazine [PMID 22378314]; benzo[a]pyrene [PMID 30157460]; benzo[a]pyrene diol epoxide I [PMID 19150397]; bisphenol A [PMID 37567409]; cadmium atom [PMID 35301059]; caffeine [PMID 35688186]; cobalt dichloride [PMID 19376846]; copper(II) sulfate [PMID 19549813]; coumarin [PMID 35688186]; deoxynivalenol [PMID 33890134]; dicrotophos [PMID 28302478]; enzyme inhibitor [PMID 23301498]; isotretinoin [PMID 20436886]; ivermectin [PMID 32959892]; ochratoxin A [PMID 26861962]; paracetamol [PMID 25704631].
TOMM70 is affected by phenobarbital [PMID 35881160]; rotenone [PMID 33512557]; tebufenpyrad [PMID 33512557]; valproic acid [PMID 23179753, 27188386].
TOMM70 is in a complex with ESR1; RORA.